an [aryl-carrier-protein] domain within AnaPS NRPS (cpd48617) in ModelSEED biochemistry

formula C14H26N3O8PR2S, charge 0; SMILES *[NH2+][C@@H](COP(=O)([O-])OCC(C)(C)[C@@H](O)C(=O)NCCC(=O)NCCS)C(*)=O

MetaCyc ArCP-IN-NRPS-AnsPS

Formed in:
- L-Tryptophan + anthraniloyl-[AnaPS NRPS] <=> H2O + (R)-benzodiazepine dione + an [aryl-carrier-protein] domain within AnaPS NRPS (rxn58120)
Consumed in:
- 2-aminobenzoyl-AMP + an [aryl-carrier-protein] domain within AnaPS NRPS <=> AMP + H+ + anthraniloyl-[AnaPS NRPS] (rxn57843)